Functional roles, each with the reactions it catalyses.

Glycine oxidase ThiO (EC 1.4.3.19)
  rxn00269: H2O + O2 + Glycine => NH3 + H2O2 + Glyoxalate
  rxn07295: Glycine => 2 H+ + Iminoglycine
Sarcosine oxidase alpha subunit (EC 1.5.3.1)
  rxn00433: H2O + O2 + Sarcosine => H2O2 + Glycine + Formaldehyde
Sarcosine oxidase beta subunit (EC 1.5.3.1)
  rxn00433: H2O + O2 + Sarcosine => H2O2 + Glycine + Formaldehyde
Cytosine deaminase (EC 3.5.4.1)
  rxn00717: H2O + H+ + Cytosine => NH3 + Uracil
  rxn01025: H2O + H+ + 5-Methylcytosine => NH3 + Thymine

The SEED subsystem above is Experimental -Creatinine degradation.
Class: Experimental Subsystems